Organism: Homo sapiens

Regulation collected from pathway and interaction resources:
- CASP3 (Caspase-3) activates [this gene product] [HPRD, SIGNOR; PMID 12207967, 17761173]
- GRIP1 (Glutamate receptor-interacting protein 1) activates [this gene product] [Lit-BM-17, SIGNOR; PMID 10896157]
- Binding partners, no direction known: ARL15 [HPRD, SPIKE; PMID 16169070]; DISC1 [HINT, IntAct; PMID 33961781, 29961565, 31413325]; TCP10L [HINT, IntAct; PMID 33961781, 32296183]

Intercellular roles and location: intracellular

Target: GRIPAP1
Identifier: Q4V328
Protein name: GRIP1-associated protein 1